Effect of P17 reovirus on cancerous signaling pathway
Cyclin-dependent kinases and CDK inhibitors in virus-associated cancers. Shaian Tavakolian, et al. Infect Agent Cancer. 2020;15:27. PMC7195796, Fig. 6

The effect of P17 reovirus on cancerous signaling pathway

Possible Homo sapiens genes, matched automatically to the figure's text: CDK1, CDK2, CCND1, PTEN, CDK6, TPR
